Statin Use in Patients With Chronic Liver Disease and Cirrhosis: Current Evidence and Future Directions
Statin Use in Patients With Chronic Liver Disease and Cirrhosis: Current Evidence and Future Directions. Malek Kreidieh, et al. Gastroenterology Res. 2022 Feb;15(1):1-12. PMC8913022, F2

Regulation of Rac1/KLF2 pathway by statins in hepatic stellate cells. HMG-CoA: 3-hydroxy-3-methylglutaryl coenzyme A; KLF2: Kruppel-like factor 2.

Automatic matches of the figure's words to Homo sapiens gene names (unchecked): CDC42, RAC1, KLF2
Automatic matches of the figure's words to Mus musculus gene names (unchecked): Cdc42, Rac1, Klf2
